Curated chemical-gene interactions, Comparative Toxicogenomics Database
Organism: Homo sapiens

The compound results in decreased expression of mRNA:
- ANP32B, APC2, ATN1, ATP5F1D, BCORL1, BOLA2B, BRD4, CCDC85B, CLIP3, CTDNEP1, FOSL2, GNAO1, H1-4, HK2, HSPA5, IGF2, KDM6B, KLF16, LZTS1, MTCL2, NCAM1-AS1, NDUFB9, NFIC, NFIX, NOTCH3, NOVA2, PCBP2, PCDHGC3, PCSK1N, PHGDH, POLR2A, PRR12, PRR36, PTPN23, RAPH1, RAVER1, RERE, RTL1, SBK1, SH3PXD2B, SKI, SLC7A5, SON, SPEN, SRCAP, TUBB4A, VWA1, ZFHX3, ZMIZ1, ZNF428 (PMID 28073004)

The compound results in increased expression of mRNA:
- ACTA2, BTG2, CATSPERD, CCNL2, CDKN1A, CXADR, CYP4F2, CYP4F3, DDB2, DNHD1, DRAM1, EDA2R, ERICH3, FRMPD2, FTX, GDF15, GRIA2, H1-0, HMGCS1, HSD17B7, IDI1, INPP5D, INSIG1, KCNQ1OT1, LDLR, MAMDC4, MSMO1, NECTIN4, NOTCH1, OPRM1, PGF, PIDD1, PINCR, PRODH, PURPL, PVT1, RNU1-1, RRM2B, SLC12A4, SNHG3, SPATA18, STAC, STARD4, TMT1A, TNFRSF10B, VIM, VWA5B2, XIST, ZMAT3 (PMID 28073004)

The compound results in increased expression of protein:
- CDKN1A, DPYSL3, MAP2, TUBB3 (PMID 28073004)

The compound results in decreased expression of protein:
- KMT5A (PMID 28073004)

The compound results in decreased methylation of protein:
- TP53 (PMID 28073004)

Interactions in context:
- the compound results in increased expression of and results in decreased methylation of TP53 protein (PMID 28073004)
- TP53 protein results in increased susceptibility to the compound (PMID 28073004)

Effects on cell and tissue processes:
- the compound results in increased apoptotic process, in Neurons, Cell Line, Tumor (PMID 28073004)
- benzyloxycarbonyl-valyl-alanyl-aspartic acid analog inhibits the reaction [the compound results in increased apoptotic process], in Neurons, Cell Line, Tumor (PMID 28073004)
- the compound results in increased cell death, in Neurons, Cell Line, Tumor (PMID 28073004)
- the compound results in increased cell morphogenesis involved in neuron differentiation, in Neurons, Cell Line, Tumor (PMID 28073004)
- the compound results in decreased cell population proliferation, in Neurons, Cell Line, Tumor (PMID 28073004)
- the compound results in increased cysteine-type endopeptidase activity involved in apoptotic process, in Neurons, Cell Line, Tumor (PMID 28073004)
- TP53 protein affects the reaction [the compound results in increased cysteine-type endopeptidase activity involved in apoptotic process], in Neurons, Cell Line, Tumor (PMID 28073004)
- the compound results in decreased histone H4-K20 methylation, in Neurons, Cell Line, Tumor (PMID 28073004)
- the compound results in increased neuron projection development, in Neurons, Cell Line, Tumor (PMID 28073004)

Compound: 6,7-dimethoxy-2-(pyrrolidin-1-yl)-N-(5-(pyrrolidin-1-yl)pentyl)quinazolin-4-amine (MeSH C000595015)
